spoIIGA to sigG operon
Bacillus subtilis 168, SubtiWiki

Genes in order:
1. spoIIGA (BSU_15310): Pro-SigE protease
2. sigE (BSU_15320): RNA polymerase sporulation mother cell-specific (early) sigma factor SigE
3. sigG (BSU_15330): RNA polymerase sporulation forespore-specific (late) sigma factor SigG

Repressed by: abrB, sinR
Sigma factor: sigA, sigF, sigG
Activated by: spo0A
